Automatic matches of the figure's words to Homo sapiens gene names (unchecked): MAPK1, GTF2H2, IFI44, WDR77, H3P33, NR5A1

Caption: GLN is protective in the intestine by preventing FN degradation after thermal injury, as well as by activating the protective FN-Integrin signaling pathway. GLN phosphorylates ERK1/2 via the FN-Integrin pathway leading to HSF-1 activation, which enhances HSP expression to prevent apoptosis.
Paper: Fibronectin-Integrin Signaling Is Required for L-Glutamine’s Protection against Gut Injury. Stefanie Niederlechner, et al. PLoS One. 2012;7(11):e50185. PMC3502344, F7
Pathway figure: Fibronectin-Integrin Signaling Is Required for L-Glutamine’s Protection against Gut Injury
